A human gene variant entry

[Variations]
  mutation S33Y; ClinVar: 17577; dbSNP: rs121913400; COSM: 5673
  mutation S45del; ClinVar: 17576; dbSNP: rs587776850
  mutation T41A; ClinVar: 17580; dbSNP: rs121913412; COSM: 5664
  mutation T41I; ClinVar: 17587; dbSNP: rs121913413; COSM: 5676
  mutation S45F; ClinVar: 17588; dbSNP: rs121913409; COSM: 5667
  mutation S45C; ClinVar: 376242; dbSNP: rs121913409; COSM: 5689
  mutation S37A; ClinVar: 376235; dbSNP: rs121913228; COSM: 5675
  mutation S37C; ClinVar: 17579; dbSNP: rs121913403; COSM: 5679
  mutation S33F; ClinVar: 17583; dbSNP: rs121913400; COSM: 5669
  mutation G34V; ClinVar: 17582; dbSNP: rs28931589
  mutation S33C; ClinVar: 376231; dbSNP: rs121913400; COSM: 5677
  mutation G34E; ClinVar: 17584; dbSNP: rs28931589; COSM: 5671
  mutation G34R; ClinVar: 376233 376232; dbSNP: rs121913399; COSM: 5686
  mutation S45P; ClinVar: 17589; dbSNP: rs121913407; COSM: 5663
  mutation D32G; ClinVar: 17578; dbSNP: rs121913396; COSM: 5681
  mutation D32N; ClinVar: 376228; dbSNP: rs28931588; COSM: 5672
  mutation S45Y; ClinVar: 375895; dbSNP: rs121913409; COSM: 5692
  mutation H36P; COSM: 5678

[Networks]
  WNT signaling (cancer) (nt06215)
  Colorectal cancer (nt06260)
  Hepatocellular carcinoma (nt06263)
  Endometrial cancer (nt06271)
  WNT signaling (nt06505)

[Diseases]
  Colorectal cancer (H00020)
  Endometrial cancer (H00026)
  Hepatocellular carcinoma (H00048)

This variant is CTNNB1 mutation.
KEGG variant 1499v1, Homo sapiens
Type: Gain of function
Gene: CTNNB1  catenin beta-1 isoform 1

[References]
  Morin PJ et al. Activation of beta-catenin-Tcf signaling in colon cancer by mutations in beta-catenin or APC. Science 275:1787-90 (1997) PMID:9065402
  Rafael S et al. Effect of beta-catenin alterations in the prognosis of patients with sporadic colorectal cancer. J Cancer Res Ther 10:591-6 (2014) doi:10.4103/0973-1482.139161
  Fukuchi T et al. Beta-catenin mutation in carcinoma of the uterine endometrium. Cancer Res 58:3526-8 (1998) PMID:9721853
  Edamoto Y et al. Alterations of RB1, p53 and Wnt pathways in hepatocellular carcinomas associated with hepatitis C, hepatitis B and alcoholic liver cirrhosis. Int J Cancer 106:334-41 (2003) doi:10.1002/ijc.11254
